A biosynthetic gene cluster
Organism: Aspergillus flavus (NCBI taxon 5059)
Biosynthetic class: PKS
Locus: AY510452.1
Annotation: completeness unknown, quality questionable.

Genes, in cluster order
AAS89996.1 (382 aa, - strand): NorB. predicted role: biosynthetic, additional
AAS89997.1 (499 aa, + strand): CypA. predicted role: biosynthetic, additional; domains p450
AAS89998.1 (537 aa, + strand): AflT. predicted role: transport
AAS89999.1 (2109 aa, - strand): PksA. predicted role: biosynthetic; domain order SAT - PKS_KS(Iterative-KS) - PKS_AT - PT - PP-binding - Thioesterase
AAS90000.1 (271 aa, + strand): Nor-1. predicted role: biosynthetic, additional; domain order PKS_KR
AAS90001.1 (1671 aa, - strand): HexA. predicted role: biosynthetic, additional; domain order PKS_KS(Iterative-KS) - ACPS
AAS90002.1 (1889 aa, + strand): HexB. predicted role: biosynthetic, additional; domain order PKS_AT - PKS_AT
AAS90003.1 (434 aa, - strand): AflR
AAS90004.1 (438 aa, + strand): AflJ. predicted role: biosynthetic, additional
AAS90005.1 (276 aa, + strand): AdhA. predicted role: biosynthetic, additional
AAS90006.1 (314 aa, + strand): EstA. predicted role: biosynthetic, additional
AAS90007.1 (388 aa, + strand): NorA. predicted role: biosynthetic, additional
AAS90008.1 (262 aa, + strand): Ver-1. predicted role: biosynthetic, additional; domain order PKS_KR
AAS90009.1 (495 aa, + strand): VerA. predicted role: biosynthetic, additional; domains p450
AAS90010.1 (496 aa, - strand): AvnA. predicted role: biosynthetic, additional; domains p450
AAS90011.1 (496 aa, - strand): VerB. predicted role: biosynthetic, additional; domains p450
AAS90017.1 (285 aa, - strand): AvfA
AAS90012.1 (386 aa, - strand): OmtB. predicted role: biosynthetic, additional
AAS90018.1 (418 aa, - strand): OmtA. predicted role: biosynthetic, additional
AAS90013.1 (528 aa, + strand): OrdA. predicted role: biosynthetic, additional; domains p450
AAS90019.1 (643 aa, + strand): VBS. predicted role: biosynthetic, additional; domains DAO
AAS90014.1 (508 aa, - strand): CypX. predicted role: biosynthetic, additional; domains p450
AAS90015.1 (488 aa, + strand): MoxY. predicted role: other
AAS90016.1 (266 aa, - strand): OrdB
AAS90020.1 (495 aa, - strand): HypA

References: PMID 12382060, PMID 15528514, doi:10.1128/aem.65.5.2264-2266.1999, doi:10.1007/s00253-002-1094-5

This cluster makes aflatoxin G1, aflatoxin B1 (MIBiG BGC0000007).

Compounds
aflatoxin G1: C17H12O7, 328.0583 Da; SMILES COC1=C2C3=C(C(=O)OCC3)C(=O)OC2=C4[C@H]5C=CO[C@H]5OC4=C1; structure evidence: Experimental values match with authentic standard [doi:10.1128/aem.65.5.2264-2266.1999, doi:10.1007/s00253-002-1094-5]; database ids npatlas:NPA014300, pubchem:14421
aflatoxin B1: C17H12O6, 312.0634 Da; SMILES COc1cc2c(c3oc(=O)c4c(c13)CCC4=O)[C@@H]1C=CO[C@@H]1O2; structure evidence: Experimental values match with authentic standard [doi:10.1128/aem.65.5.2264-2266.1999, doi:10.1007/s00253-002-1094-5]; database ids pubchem:186907, chemspider:13758, chembl:CHEMBL1697694